Pathway figure: Chemical structures of some inhibitors targeting the PI3K/AKT/mTOR pathway
Paper: Design, Synthesis, and Evaluation of Naphthyl Pyrazino‐Pyrido‐Pyrimidinones Targeting the Phosphoinositide 3‐Kinase/Alpha‐Serine/Protein Kinase B/Mammalian Target of Rapamycin Pathway. Marcelo F. Marchiori, et al. ChemistryOpen. 2026 Feb;15(2). PMC12895471, F2

Caption: Chemical structures of some inhibitors targeting the PI3K/AKT/mTOR pathway. (A) Pan and isoform‐specific PI3K inhibitors. (B) mTORC1 inhibitors. (C) Inhibitors of both mTORC1 and mTORC2 complexes. (D) Dual PI3K/mTOR inhibitors
